a 2-acyl-6-[6-phosphoethanolamine-alpha-D-mannosyl-(1->2)-alpha-D-mannosyl-(1->6)-2-phosphoethanolamine-alpha-D-mannosyl-(1->4)-alpha-D-glucosaminyl]-1-(1-radyl,2-acyl-sn-glycero-3-phospho)-1D-myo-inositol + a 1,2-diacyl-sn-glycero-3-phosphoethanolamine = a 2-acyl-6-[6-phosphoethanolamine-alpha-D-mannosyl-(1->2)-6-phosphoethanolamine-alpha-D-mannosyl-(1->6)-2-phosphoethanolamine-alpha-D-mannosyl-(1->4)-alpha-D-glucosaminyl]-1-(1-radyl,2-acyl-sn-glycero-3-phospho)-1D-myo-inositol + a 1,2-diacyl-sn-glycerol
Rhea reaction RHEA:61016

Left side:
- a 2-acyl-6-[6-phosphoethanolamine-alpha-D-mannosyl-(1->2)-alpha-D-mannosyl-(1->6)-2-phosphoethanolamine-alpha-D-mannosyl-(1->4)-alpha-D-glucosaminyl]-1-(1-radyl,2-acyl-sn-glycero-3-phospho)-1D-myo-inositol [2-acyl-6-[6-phosphoethanolamine-α-D-mannosyl-(1→2)-α-D-mannosyl-(1→6)-2-phosphoethanolamine-α-D-mannosyl-(1→4)-α-D-glucosaminyl]-1-(1-radyl,2-acyl-sn-glycero-3-phospho)-1D-myo-inositol zwitterion]: CHEBI:144079; formula C39H69N3O38P3R3, charge 0; SMILES [1*]OC[C@@H](COP(=O)([O-])O[C@@H]1[C@H](OC([3*])=O)[C@H](O)[C@@H](O)[C@H](O)[C@H]1O[C@H]1O[C@H](CO)[C@@H](O[C@H]2O[C@H](CO[C@H]3O[C@H](CO)[C@@H](O)[C@H](O)[C@@H]3O[C@H]3O[C@H](COP(=O)([O-])OCC[NH3+])[C@@H](O)[C@H](O)[C@@H]3O)[C@@H](O)[C@H](O)[C@@H]2OP(=O)([O-])OCC[NH3+])[C@H](O)[C@H]1[NH3+])OC([2*])=O
- a 1,2-diacyl-sn-glycero-3-phosphoethanolamine [1,2-diacyl-sn-glycero-3-phosphoethanolamine zwitterion]: CHEBI:64612; formula C7H12NO8PR2, charge 0; SMILES [1*]C(=O)OC[C@H](COP(=O)([O-])OCC[NH3+])OC([2*])=O
Right side:
- a 2-acyl-6-[6-phosphoethanolamine-alpha-D-mannosyl-(1->2)-6-phosphoethanolamine-alpha-D-mannosyl-(1->6)-2-phosphoethanolamine-alpha-D-mannosyl-(1->4)-alpha-D-glucosaminyl]-1-(1-radyl,2-acyl-sn-glycero-3-phospho)-1D-myo-inositol [2-acyl-6-[6-phosphoethanolamine-α-D-mannosyl-(1→2)-6-phosphoethanolamine-α-D-mannosyl-(1→6)-2-phosphoethanolamine-α-D-mannosyl-(1→4)-α-D-glucosaminyl]-1-(1-radyl,2-acyl-sn-glycero-3-phospho)-1D-myo-inositol zwitterion]: CHEBI:144080; formula C41H75N4O41P4R3, charge 0; SMILES [1*]OC[C@@H](COP(=O)([O-])O[C@@H]1[C@H](OC([3*])=O)[C@H](O)[C@@H](O)[C@H](O)[C@H]1O[C@H]1O[C@H](CO)[C@@H](O[C@H]2O[C@H](CO[C@H]3O[C@H](COP(=O)([O-])OCC[NH3+])[C@@H](O)[C@H](O)[C@@H]3O[C@H]3O[C@H](COP(=O)([O-])OCC[NH3+])[C@@H](O)[C@H](O)[C@@H]3O)[C@@H](O)[C@H](O)[C@@H]2OP(=O)([O-])OCC[NH3+])[C@H](O)[C@H]1[NH3+])OC([2*])=O
- a 1,2-diacyl-sn-glycerol [1,2-diacyl-sn-glycerol]: CHEBI:17815; formula C5H6O5R2, charge 0; SMILES [1*]C(=O)OC[C@H](CO)OC([2*])=O
Reaction SMILES (left to right): [1*]OC[C@@H](COP(=O)([O-])O[C@@H]1[C@H](OC([3*])=O)[C@H](O)[C@@H](O)[C@H](O)[C@H]1O[C@H]1O[C@H](CO)[C@@H](O[C@H]2O[C@H](CO[C@H]3O[C@H](CO)[C@@H](O)[C@H](O)[C@@H]3O[C@H]3O[C@H](COP(=O)([O-])OCC[NH3+])[C@@H](O)[C@H](O)[C@@H]3O)[C@@H](O)[C@H](O)[C@@H]2OP(=O)([O-])OCC[NH3+])[C@H](O)[C@H]1[NH3+])OC([2*])=O.[1*]C(=O)OC[C@H](COP(=O)([O-])OCC[NH3+])OC([2*])=O>>[1*]OC[C@@H](COP(=O)([O-])O[C@@H]1[C@H](OC([3*])=O)[C@H](O)[C@@H](O)[C@H](O)[C@H]1O[C@H]1O[C@H](CO)[C@@H](O[C@H]2O[C@H](CO[C@H]3O[C@H](COP(=O)([O-])OCC[NH3+])[C@@H](O)[C@H](O)[C@@H]3O[C@H]3O[C@H](COP(=O)([O-])OCC[NH3+])[C@@H](O)[C@H](O)[C@@H]3O)[C@@H](O)[C@H](O)[C@@H]2OP(=O)([O-])OCC[NH3+])[C@H](O)[C@H]1[NH3+])OC([2*])=O.[1*]C(=O)OC[C@H](CO)OC([2*])=O
Status: preliminary, chemically balanced.
Comment: Indirect evidence by complementation studies

Enzymes curated in Swiss-Prot (1 proteins, 1 organisms):
- Homo sapiens (Human): PIGG, GPI ethanolamine phosphate transferase 2, catalytic subunit (Q5H8A4; physiological direction left-to-right; curator inference; PMID:15632136, PMID:26996948)

Literature: PMID:15632136
